Estrogens and the Schrödinger’s Cat in the Ovarian Tumor Microenvironment
Estrogens and the Schrödinger’s Cat in the Ovarian Tumor Microenvironment. Marija Gjorgoska, et al. Cancers (Basel). 2021 Oct;13(19):5011. PMC8508344, F1

Ovarian steroidogenesis. During a female reproductive age, the thecal and granulosa cells surrounding the developing ovarian follicle and the corpus luteum synthesize progestagens, androgens and estrogens; the Δ5pathway converts pregnenolone to 17-α-pregnenolone, which subsequently gives rise to androgens and estrogens, and is the preferred pathway in thecal cells. The Δ4pathway converts pregnenolone to progesterone, and is the main pathway in the granulosa lutein cells of the corpus luteum; however, estrogen synthesis also occurs. In OC tissue, local estrogen synthesis might take place from circulating androgen (dehydroepiandrosterone sulfate (DHEA-S), dehydroepiandrosterone (DHEA), androstenedione) (left green box) and estrogen precursors (estrone sulfate, estrone) (right green box) via the aromatase and sulfatase pathway, respectively. CYB5A, cytochrome b5 type A; CYP11A1, cytochrome P450 cholesterol side chain cleavage; CYP17A1, cytochrome P450 17A1; CYP19A1, cytochrome P450 19A1 (aromatase); HSD3B2, 3β-hydroxysteroid dehydrogenase/Δ4/5 isomerase type 2; HSD17B1, 17β-hydroxysteroid dehydrogenase type 1; HSD17B5, 17β-hydroxysteroid dehydrogenase type 5; OH, hydroxy; STS, sulfatase. Parts of the figure were drawn using ACD/ChemSketch, version 2021.1.1, Advanced Chemistry Development, Inc., Toronto, On, Canada, www.acdlabs.com, accessed on 5 May 2021.

Possible Homo sapiens genes, matched automatically to the figure's text: STS, CYP11A1, CYP17A1, HSD3B2, CYP19A1, HSD17B1
Possible Mus musculus genes, matched automatically to the figure's text: Hc, Sts, Cyp11a1, Cyp17a1, Hsd3b2, oh, Cyp19a1, Hsd17b1, pr
